Drug group: 5-Nitrofuran antiprotozoal
KEGG drug group DG01554

Class
* Antiparasitic

Members
* D01050  Nifuratel (USAN)
* D00830  Furazolidone (USP/INN)
* D00833  Nifurtimox (USAN/INN)  <US>
* D02507  Nihydrazone (INN)
* D02515  Nifuroxime (INN)
* D04714  Levofuraltadone (USAN/INN)
* D05165  Nifursemizone (USAN/INN)
* D05166  Nifursol (USAN)

Comment
* ATC code: P01CC
